MNXR197312: reaction in the MetaNetX namespace

Reaction: (Z)-3-methylbutanal oxime = isovaleronitrile + H2O
Mass and charge balanced.
Compounds:
- (Z)-3-methylbutanal oxime (MNXM1368640; metacycM:CPD-22474), C5H11NO, charge 0, SMILES CC(C)C/C=N\O
- isovaleronitrile (MNXM168035; chebi:180667), C5H9N, charge 0, SMILES CC(C)CC#N
- H2O (WATER; mnx:WATER), H2O, charge 0, SMILES [H]O[H]

The same reaction in each source database:
- MetaCyc RXN-20855: (Z)-3-methylbutanal oxime => isovaleronitrile + H2O
